Pathway figure: The mitochondrial-mediated intrinsic pathway is involved in cordycepin-induced apoptosis in human pancreatic cancer cells
Paper: Cordycepin induces apoptosis in human pancreatic cancer cells via the mitochondrial-mediated intrinsic pathway and suppresses tumor growth in vivo. Yu Zhang, et al. Onco Targets Ther. 2018;11:4479-4490. PMC6078188, F8
Possible Homo sapiens genes, matched automatically to the figure's text: APAF1, BAX, BCL2
